Candidate Homo sapiens genes, from OCR of the figure and alias matching: ATR, POT1, ATM

Caption: Telomere signaling pathway linking DNA damage response (DDR) and activation of ATM/ATR kinase, cycle arrest, and initiation of DNA damage. Telomeres repress NHEJ, HR, and ATM/ATR as indicated (⊤). Triggering of DDR may result in opening of t-loop and bare ssDNA through alteration of TRF2 or POT1 leading to induction of ATM/ATR kinases which then either prevent cell division or initiate DNA repair mechanisms.
Paper: Telomeres in toxicology: Occupational health. Mohammad Shoeb, et al. Pharmacol Ther. ;220:107742-107742. PMC7969441, F3
Pathway figure: Telomere signaling pathway linking DNA damage response (DDR) and activation of ATM/ATR kinase, cycle arrest, and initiation of DNA damage
